BioModels BIOMD0000000850: Jenner2019 - Oncolytic virotherapy for tumours following a Gompertz growth law

Publication: PMID 31400344
Annotated as: NCIT:C62713

This is a mathematical model using a Gompertz growth law to describe the in vivo dynamics of a cancer under treatment with an oncolytic virus.

Compartments: compartment (size 1)

Species
- U: initial 75; CL:0001063; EFO:0001460
- I: initial 100; CL:0001063; BTO:0000152
- V: initial 10; NCIT:C717

Reactions
1. Tumor_Growth: (nothing) => U
   rate = compartment * Function_for_Tumor_Growth(m, K, U)
   NCIT:C36294
2. Conversion_Uninfected_to_Infected: U => I
   modifier: V (raises the rate)
   rate = compartment * Function_for_Conversion_Uninfected_to_Infected(U, V, I)
   NCIT:C3439
3. Tumor_Cell_Death: I => V
   rate = compartment * xi * I
   GO:0008219, GO:0044659
4. Viral_Decay: V => (nothing)
   rate = compartment * gamma * V

Functions
- Function_for_Conversion_Uninfected_to_Infected(U, V, I) = U * V / (U + I)
- Function_for_Tumor_Growth(m, K, U) = m * ln(K / U) * U

Parameters
m = 0.1; K = 100; xi = 0.01; gamma = 0.1